Extracellular vesicles released by UV‐irradiated keratinocytes (UVKEV) targeting colitis therapy through systemic immunosuppression
PMC12462966
